Reaction: N-(tetracosanoyl)-sphing-4-enine (MNXM1092734) + Phosphatidyl choline(plasmodium,C18:1,C18:2) (MNXM1093831) = Diacylglycerol(plasmodium,C18:1,C18:2) (MNXM1092776) + N-(tetracosanoyl)-sphing-4-enine-1-phosphocholine (MNXM1094130)
Not balanced or not checked.
Compounds:
- N-(tetracosanoyl)-sphing-4-enine (MNXM1092734; biggM:crm_pf_18_1_24_0)
- Phosphatidyl choline(plasmodium,C18:1,C18:2) (MNXM1093831; biggM:pchol_pf_18_1_18_2)
- Diacylglycerol(plasmodium,C18:1,C18:2) (MNXM1092776; biggM:dag_pf_18_1_18_2)
- N-(tetracosanoyl)-sphing-4-enine-1-phosphocholine (MNXM1094130; biggM:sphymyln_pf_18_1_24_0)

The same reaction in each source database:
- BiGG: N-(tetracosanoyl)-sphing-4-enine-1-phosphocholine + Diacylglycerol(plasmodium,C18:1,C18:2) = N-(tetracosanoyl)-sphing-4-enine + Phosphatidyl choline(plasmodium,C18:1,C18:2)

Names: Sphingomyelin synthase

Source identifiers: BiGG SMSg_18_1_24_0_pchol_18_1_18_2
MetaNetX MNXR162722
